MNXR138860: Acidphosphatase

Reaction: H(+) + thiamine + 2 phosphate = thiamine diphosphate + 2 H2O
Mass and charge balanced.
Compounds:
- H(+) (MNXM1; mnx:PROTON), H, charge 1, SMILES [H+]
- thiamine (MNXM730135; chebi:18385), C12H17N4OS, charge 1, SMILES CC1=NC=C(C[N+]2=CSC(CCO)=C2C)C(N)=N1
- phosphate (MNXM9; chebi:43474), HO4P, charge -2, SMILES [H]OP(=O)([O-])[O-]
- thiamine diphosphate (MNXM256; chebi:58937), C12H16N4O7P2S, charge -2, SMILES CC1=NC(N)=C(C[N+]2=CSC(CCOP(=O)([O-])OP(=O)([O-])[O-])=C2C)C=N1
- H2O (WATER; mnx:WATER), H2O, charge 0, SMILES [H]O[H]
EC numbers: 3.1.3.2 (acid phosphatase)

The same reaction in each source database:
- BiGG THMDP (Acidphosphatase): H+ + 2 Phosphate + Thiamin = 2 H2O H2O + Thiamine diphosphate
- BiGG THMDPe (Thiamin diphosphatase extracellular): H+ + 2 Phosphate + Thiamin = 2 H2O H2O + Thiamine diphosphate
- ModelSEED rxn09632 (thiamin diphosphatase, extracellular; THMDP; thiamin diphosphatase): 2 H2O + TPP = 2 Phosphate + 2 H+ + Thiamin
- ModelSEED rxn39091 (thiamin diphosphatase, extracellular; THMDPe; thiamin diphosphatase): 2 H2O + TPP = 2 Phosphate + 2 H+ + Thiamin
